Caption: Schematic diagram showing the four independent signal transduction pathways that activate wound and defense genes in tomato. The PR genes (PR-1, PR-4, and GluB) utilize two signaling pathways: a SA-dependent and an ethylene-dependent pathway. PR-1 and GluB utilize a third pathway, a systemin-independent, JA-dependent pathway, which may be analogous to the SA-independent pathway used to induce defensins in Arabidopsis (). The fourth signaling pathway is the octadecanoid pathway, which in tomato utilizes systemin, ABA, JA, and ethylene to activate the wound-response genes (LapA1, LapA2, and pin2) and SA to down-regulate the pathway. There is evidence for a fifth signaling pathway in Arabidopsis. A JA-independent mechanism for wound-response gene activation was recently described, but tomato genes activated by this pathway have yet to be identified ().
Paper: Leucine Aminopeptidase RNAs, Proteins, and Activities Increase in Response to Water Deficit, Salinity, and the Wound Signals Systemin, Methyl Jasmonate, and Abscisic Acid. Wun S. Chao, et al. Plant Physiol. 1999 Aug;120(4):979-992. PMC59357, F8
Pathway figure: Schematic diagram showing the four independent signal transduction pathways that activate wound and defense genes in tomato
